A KEGG ortholog group

## Reactions catalysed
* Oleuropein + H2O <=> Oleuropein aglycone + D-Glucose (R11942)

## Functional classification
* KEGG Orthology (KO) > Not Included in Pathway or Brite > Unclassified: metabolism > Enzymes with EC numbers
* Enzymes > 3. Hydrolases > 3.2  Glycosylases > 3.2.1  Glycosidases, i.e. enzymes that hydrolyse O- and S-glycosyl compounds > 3.2.1.206  this ortholog

This ortholog is oleuropein beta-glucosidase.
KEGG ortholog K22425
Symbol: OEGLU
EC: 3.2.1.206

## Cross-references
* CAZy: GH1

## References
* Koudounas K et al. A defence-related Olea europaea beta-glucosidase hydrolyses and activates oleuropein into a potent protein cross-linking agent. J Exp Bot 66:2093-106 (2015) PMID:25697790
